enabled by APJ1 Scer
Organism: Saccharomyces cerevisiae S288C
Type: Gene Ontology causal activity model

Activities:
1. obsolete unfolded protein binding, enabled by APJ1 [PMID 11923285]
   occurs in: nuclear inclusion body [PMID 32492414]
   part of: protein unfolding [PMID 32492414]

Gene products: APJ1